MNXR206250: reaction in the MetaNetX namespace

Reaction: 1-Nonadecanoylglycerophosphocholine, Sn1-Lpc (19:0) (MNXM1560706) + R total 2 position (MNXM1563867) = Phosphatidylcholine (MNXM1564056) + H2O (WATER)
Not balanced or not checked.

The same reaction in each source database:
- VMH PCHOLN19_HSPLA2: Water + Phosphatidylcholine => h + R total 2 position + 1-Nonadecanoylglycerophosphocholine, Sn1-Lpc (19:0)
